Organism: Homo sapiens
Category: Metabolic

## Description
Valproate bismuth is a drug that is not metabolized by the human body as determined by current research and biotransformer analysis. Valproate bismuth passes through the liver and is then excreted from the body mainly through the kidney.

## Proteins
Solute carrier organic anion transporter family member 1B1 (SLCO1B1, Q9Y6L6)

## Compounds and other labels in the diagram
Bismuth; Liver

## References
PMID 29126136, PMID 10358072, PMID 10601278, PMID 10644574

Pathway: Valproate bismuth Drug Metabolism (SMP0130553, PW132221)